mangiferin
organism not stated, Comparative Toxicogenomics Database, MeSH C013592

Mangiferin binds to protein:
- GCG (PMID 20236857)

Effects on cell and tissue processes:
- mangiferin results in increased cellular detoxification of nitrogen compound, in Myocardium (PMID 8608170)
- mangiferin affects cellular response to nitric oxide, in Myocardium (PMID 8608170)
- mangiferin results in increased removal of superoxide radicals, in Myocardium (PMID 8608170)
- mangiferin results in decreased viral genome replication, in Cells, Cultured (PMID 2554669)
